MNXR181675: aldehyde dehydrogenase [NAD(P)+]

Reaction: NADH + 2 H(+) + (5Z,8Z,11Z,14Z,17Z)-eicosapentaenoate = Palustradienal + NAD(+) + H2O
Mass and charge balanced.
Compounds:
- NADH (MNXM10; chebi:57945), C21H27N7O14P2, charge -2, SMILES NC(=O)C1=CN([C@@H]2O[C@H](COP(=O)([O-])OP(=O)([O-])OC[C@H]3O[C@@H](N4C=NC5=C4N=CN=C5N)[C@H](O)[C@@H]3O)[C@@H](O)[C@H]2O)C=CC1
- H(+) (MNXM1; mnx:PROTON), H, charge 1, SMILES [H+]
- (5Z,8Z,11Z,14Z,17Z)-eicosapentaenoate (MNXM727959; chebi:58562), C20H29O2, charge -1, SMILES CC/C=C\C/C=C\C/C=C\C/C=C\C/C=C\CCCC(=O)[O-]
- Palustradienal (MNXM7620; chebi:81595), C20H30O, charge 0, SMILES CC(C)C1=CC2=C(CC1)[C@@]1(C)CCC[C@@](C)(C=O)[C@@H]1CC2
- NAD(+) (MNXM8; chebi:57540), C21H26N7O14P2, charge -1, SMILES NC(=O)C1=CC=C[N+]([C@@H]2O[C@H](COP(=O)([O-])OP(=O)([O-])OC[C@H]3O[C@@H](N4C=NC5=C4N=CN=C5N)[C@H](O)[C@@H]3O)[C@@H](O)[C@H]2O)=C1
- H2O (WATER; mnx:WATER), H2O, charge 0, SMILES [H]O[H]
EC numbers: 1.2.1.5 (aldehyde dehydrogenase [NAD(P)(+)])

The same reaction in each source database:
- ModelSEED rxn36356 (aldehyde dehydrogenase [NAD(P)+]; ALDEHYDE-DEHYDROGENASE-NADORNOP+-RXN.c.metaexp.5Z8Z11Z14Z17Z-EICOSAPENTAENOATE_CPD-8716_NAD_NADH; ALDH; aldehyde:NAD(P)+ oxidoreductase): H2O + NAD + Palustradienal = NADH + 2 H+ + Eicosapentaenoic acid
